Ortholog: 2alpha-hydroxytaxane 2-O-benzoyltransferase
KEGG ortholog K12925
Symbol: TBT
EC: 2.3.1.166

[Reactions catalysed]
- 10-Deacetyl-2-debenzoylbaccatin III + Benzoyl-CoA <=> 10-Deacetylbaccatin III + CoA (R06310)

[Functional classification]
- KEGG Orthology (KO) > Not Included in Pathway or Brite > Unclassified: metabolism > Enzymes with EC numbers
- Enzymes > 2. Transferases > 2.3  Acyltransferases > 2.3.1  Transferring groups other than aminoacyl groups > 2.3.1.166  2alpha-hydroxytaxane 2-O-benzoyltransferase

[Cross-references]
- GO: 0050642

[References]
- Walker K and Croteau R. Taxol biosynthesis: molecular cloning of a benzoyl-CoA:taxane 2alpha-O-benzoyltransferase cDNA from taxus and functional expression in Escherichia coli. Proc Natl Acad Sci U S A 97:13591-6 (2000) doi:10.1073/pnas.250491997
